MNXR149703: R06855

Reaction: chloroacetate (MNXM1468) + succinate (MNXM25) = 2-chloro-3-oxoadipic acid (MNXM6063)
Not balanced or not checked.

The same reaction in each source database:
- KEGG R06855: 2-Chloro-3-oxoadipate <=> Chloroacetic acid + Succinate
- ModelSEED rxn07171 (R06855): 2-Chloro-3-oxoadipate = Succinate + Chloroacetic acid
